EC 6.3.2.36: 4-phosphopantoate-beta-alanine ligase (BRENDA)
Reaction: ATP + (R)-4-phosphopantoate + beta-Alanine = AMP + diphosphate + (R)-4'-phosphopantothenate
Class: Ligases > Forming carbon-nitrogen bonds > Acid—amino-acid ligases (peptide synthases)
Synonyms: Mhun_0832, phosphopantothenate synthetase, Pps, TK1686 protein
BRENDA pathways: pantothenate biosynthesis
KEGG pathways: Pantothenate and CoA biosynthesis; beta-Alanine metabolism
MetaCyc pathways: phosphopantothenate biosynthesis III (archaea)

Yokooji, Y.; Tomita, H.; Atomi, H.; Imanaka, T. Pantoate kinase and phosphopantothenate synthetase, two novel enzymes necessary for CoA biosynthesis in the archaea (2009), J. Biol. Chem., 284, 28137-28145.
Organisms: Thermococcus kodakarensis
Protein: TK1686 (Q5JIZ8)
Natural substrates and products: ATP + 4-phosphopantoate + beta-alanine -> AMP + diphosphate + 4'-phosphopantothenate (the pantoate kinase/phosphopantothenate synthetase system represents the pathway for 4'-phosphopantothenate biosynthesis in Thermococcus kodakaraensis. The enzymes are necessary for CoA biosynthesis in this organism)
Substrates and products: ATP + 4-phosphopantoate + beta-alanine -> AMP + diphosphate + 4'-phosphopantothenate
Function: malfunction (the deletion mutant strain grows well in media supplemented with 1 mM CoA. The deletion mutant strain can not grow at all in the absence of CoA)
Subunits: dimer (2 * 29843, calculated from sequence)
Molecular weight: 29843 Da (2 * 29843, calculated from sequence)
pH optimum: 8 (assay at)
Cloning: expression in Escherichia coli
Purification: recombinant enzyme
Names used: phosphopantothenate synthetase; Pps; TK1686 protein

Katoh, H.; Tamaki, H.; Tokutake, Y.; Hanada, S.; Chohnan, S. Identification of pantoate kinase and phosphopantothenate synthetase from Methanospirillum hungatei (2013), J. Biosci. Bioeng., 115, 372-376.
Organisms: Methanospirillum hungatei, Methanospirillum hungatei JF-1
Protein: Mhun_0832 (Q2FUA9) [Methanospirillum hungatei, Methanospirillum hungatei JF-1]
Natural substrates and products: ATP + (R)-4-phosphopantoate + beta-alanine -> AMP + diphosphate + (R)-4'-phosphopantothenate [Methanospirillum hungatei, Methanospirillum hungatei JF-1]
Cofactors: ATP [Methanospirillum hungatei]
Metals and ions: Mg2+ (required) [Methanospirillum hungatei]
Activators (+): acetyl-CoA (activates enzyme activity 1.64fold) [Methanospirillum hungatei]; CoA (activates enzyme activity 3.12fold) [Methanospirillum hungatei]; malonyl-CoA (activates enzyme activity 1.36fold) [Methanospirillum hungatei]
pH optimum: 7.5 (assay at) [Methanospirillum hungatei]
Temperature optimum: 30 °C (assay at) [Methanospirillum hungatei]
Cloning: recombinant expression of His-tagged enzyme in Escherichia coli strain BL21-CodonPlus(DE3)-RIPL, introduced with pSC101-based plasmid encoding argU, ileY, and leuW tRNA genes, subcloning in Escherichia coli strain JM109 [Methanospirillum hungatei]
Purification: recombinant His-tagged enzyme from Escherichia coli strain BL21-CodonPlus(DE3) by nickel affinity chromatography, dialysis and ultrafiltration [Methanospirillum hungatei]
Names used: Mhun_0832 [Methanospirillum hungatei]; phosphopantothenate synthetase [Methanospirillum hungatei]; Pps [Methanospirillum hungatei]

Kishimoto, A.; Kita, A.; Ishibashi, T.; Tomita, H.; Yokooji, Y.; Imanaka, T.; Atomi, H.; Miki, K. Crystal structure of phosphopantothenate synthetase from Thermococcus kodakarensis (2014), Proteins, 82, 1924-1936 .
Organisms: Thermococcus kodakarensis, Thermococcus kodakarensis ATCC BAA-918 / JCM 12380 / KOD1
Protein: TK1686 (Q5JIZ8) [Thermococcus kodakarensis, Thermococcus kodakarensis ATCC BAA-918 / JCM 12380 / KOD1]
Natural substrates and products: ATP + (R)-4-phosphopantoate + beta-alanine -> AMP + diphosphate + (R)-4'-phosphopantothenate [Thermococcus kodakarensis, Thermococcus kodakarensis ATCC BAA-918 / JCM 12380 / KOD1]
Substrates and products: substrate binding structures, overview [Thermococcus kodakarensis, Thermococcus kodakarensis ATCC BAA-918 / JCM 12380 / KOD1]
Cofactors: ATP (nuleotide binding structure analysis, modeling, overview) [Thermococcus kodakarensis]
Metals and ions: Mg2+ (required) [Thermococcus kodakarensis]
Function: metabolism (the common pathway for coenzyme A biosynthesis which involves two enzymes to convert pantoate to 4'-phosphopantothenate involves two enzymes, pantoate kinase, and phosphopantothenate synthetase (PPS), they are responsible for this conversion in archaea. In archea, In these archaea, pantoate is phosphorylated by PoK to produce 4-phosphopantoate (PPo), and then condensation of PPo and beta-alanine is catalyzed by PPS, generating 4'-phosphopantothenate) [Thermococcus kodakarensis]; enzyme structure and substrate binding analysis, structure comparisons, structure-function analysis, overview [Thermococcus kodakarensis]; physiological function (enzyme PPS catalyzes the ATP-dependent condensation of 4-phosphopantoate and beta-alanine generating 4'-phosphopantothenate) [Thermococcus kodakarensis]
Subunits: homodimer (2 x 30000, about, sequence calculation) [Thermococcus kodakarensis]; PPS forms an asymmetric homodimer, in which two monomers composing a dimer, deviated from the exact twofold symmetry, displaying 4°13° distortion [Thermococcus kodakarensis]
Molecular weight: 60000 Da (about, gel filtration) [Thermococcus kodakarensis]
Crystal structure: purified free enzyme, and enzyme in complexes with ATP, and ATP and 4-phosphopantoate, sitting drop vapor diffusion method, for the free enzyme: mixing of 0.001 ml of 20 mg/ml of protein in 50 mM Tris-HC, pH 8.0, and 150 mM NaCl, with 0.001 ml of reservoir solution containing 18-20% PEG 3350, 200 mM ammonium acetate, and 100 mM Bis-Tris, pH 6.5, 20°C, 1 week, method optimization, for the enzyme-ATP-Mg2+ complex: 20 mg/ml protein is incubated for several hours at 4°C in the presence of 10 mM ATP and 10 mM MgCl2, mixing of 0.001 ml protein solution with 0.001 ml of reservoir solution containing 17% PEG 10000, 100 mM ammonium acetate, and 100 mM Bis-Tris, pH 5.5, equilibration with reservoir solution, 20°C, 2 weeks, for the enzyme-ATP-Mg2+-4-phosphopantoate complex, mixing of 0.001 ml of 20 mg/ml of protein in 50 mM Tris-HC, pH 8.0, 150 mM NaCl, mM ATP, 5 mM MgCl2, and 5 mM PPo, with 0.001 ml of reservoir solution containing 50% tacsimate, pH 4.0, 1% PEG 3350, and 100 mM sodium acetate trihydrate, pH 4.5, 4°C, 3 days, X-ray diffraction structure determination and analysis at 2.0-2.4 A resolution [Thermococcus kodakarensis]
Cloning: gene TK1686, DNA and amino acid sequence determination and analysis, sequence comparisons [Thermococcus kodakarensis]
Names used: phosphopantothenate synthetase [Thermococcus kodakarensis]; Pps [Thermococcus kodakarensis]; TK1686 [Thermococcus kodakarensis]